A KEGG ortholog group

Functional classification
- KEGG Orthology (KO) > Not Included in Pathway or Brite > Unclassified: signaling and cellular processes > Cell growth

This ortholog is spore germination protein AC.
KEGG ortholog K06290
Symbol: gerAC

Genes in model organisms
- Bacillus subtilis subsp. subtilis 168: gerAC

References
- Lovdal IS et al. Role of the gerA operon in L-alanine germination of Bacillus licheniformis spores. BMC Microbiol 12:34 (2012) PMID:22420404
- Setlow P. Spore germination. Curr Opin Microbiol 6:550-6 (2003) PMID:14662349
